MNXR197942: maleylacetate reductase

Reaction: NADH + 2-chloromaleylacetic acid = maleylacetate + 2 H(+) + chloride + NAD(+)
Mass and charge balanced.
EC numbers: 1.3.1.32 (maleylacetate reductase)

The same reaction in each source database:
- KEGG R05355: 2-Chloromaleylacetate + NADH <=> 2-Maleylacetate + NAD+ + Cl-
